Ligand: HFE
Organism: Homo sapiens
Protein name: Hereditary hemochromatosis protein

Receptors in cell-cell communication lists:
TFRC (Transferrin receptor protein 1): listed by CellPhoneDB v5; ligand-receptor